rhamnose phenol phthiocerol dimycocerosate (Mtb) (cpd16032) in ModelSEED biochemistry

formula C105H198O10, charge 0, mass 1618.0

BiGG rppdima

Formed in:
- dTDP-rhamnose + phenol phthiocerol dimycocerosate (Mtb) <=> H+ + dTDP + rhamnose phenol phthiocerol dimycocerosate (Mtb) (rxn10721)
Consumed in:
- dTDP-rhamnose + rhamnose phenol phthiocerol dimycocerosate (Mtb) <=> H+ + dTDP + rhamnose rhamnose phenol phthiocerol dimycocerosate (Mtb) (rxn10760)